Gnpda2 (MGI:MGI:1915230)
GO-CAM causal activity model. Organism: Mus musculus.

Annotated activities:
- Gnpda2 has glucosamine-6-phosphate deaminase activity [sequence alignment: PMID 12965206]